T helper cell changes locally and peripherally in healthy pregnancy and preeclampsia
Review of the immune mechanisms of preeclampsia and the potential of immune modulating therapy. Ai-ris Y. COLLIER, et al. Hum Immunol. ;82(5):362-370. PMC8062309, F2

When naïve CD4 T cells interface with cognate antigen-MHC complexes, the presence of co-stimulatory (CD28) and co-inhibitory (CTLA-4) activation along with type of polarizing cytokines present will determine the helper T cell (Th) subset differentiation. Regulatory T cells (Treg) and Th2 polarization favors a more suppressive, immune tolerant state (left); whereas Th1 in and Th17 polarization favors a more pro-inflammatory state (right). Various immune modulating medications have been developed to promote differentiation into Treg and Th2 subsets and to inhibit inflammatory Th1 and Th17 differentiation or inhibit resultant cytokines. Schematic for the level of Th pathway activation is represented for healthy pregnancy (upper squares) and in preeclampsia (PE, lower squares) and separated by local decidua T cell activation (left squares) and peripheral T cell activation (right squares). Levels of Th subset activation are increased (red), decreased (blue), or unchanged (purple) depending on the disease state and location in pregnancy. Created with BioRender.com

Text mining of the figure suggests these Homo sapiens genes: CD86, CD80, CD4, CD28, IFNG
